Organism: Vibrio campbellii (strain ATCC BAA-1116)

Sub-pathway: NAD(+) from deamido-NAD(+) (ammonia route)
Step 1 of 1: NH(3)-dependent NAD(+) synthetase, gene nadE (VIBHAR_05230), UniProt A7N654, EC 6.3.1.5
  deamido-NAD(+) + NH4(+) + ATP = AMP + diphosphate + NAD(+) + H(+) [RHEA:21188]
  Function: Catalyzes the ATP-dependent amidation of deamido-NAD to form NAD. Uses ammonia as a nitrogen source.
  Evidence for the pathway: by sequence model

Sub-pathway: nicotinate D-ribonucleotide from nicotinate
Step 1 of 1: Nicotinate phosphoribosyltransferase, gene pncB (VIBHAR_06575), UniProt A7N4I5, EC 6.3.4.21
  5-phospho-alpha-D-ribose 1-diphosphate + nicotinate + ATP + H2O = nicotinate beta-D-ribonucleotide + ADP + phosphate + diphosphate [RHEA:36163]
  Evidence for the pathway: by sequence model

Sub-pathway: quinolinate from iminoaspartate
Step 1 of 1: Quinolinate synthase, gene nadA (VIBHAR_01614), UniProt A7MTL8, EC 2.5.1.72
  iminosuccinate + dihydroxyacetone phosphate => quinolinate + phosphate + 2 H2O + H(+) [RHEA:25888]
  Cofactors: [4Fe-4S] cluster
  Location: Cytoplasm
  Function: Catalyzes the condensation of iminoaspartate with dihydroxyacetone phosphate to form quinolinate.
  Evidence for the pathway: by sequence model

Pathway: NAD(+) biosynthesis (cofactor biosynthesis) in Vibrio campbellii (strain ATCC BAA-1116).
